Silver Compounds
Rattus norvegicus, Comparative Toxicogenomics Database, MeSH D018030

Silver Compounds results in increased expression of mRNA:
- Ace, Agt, Ahr, Cyp1a1, Il1b, Il6, Tlr4, Tnf (PMID 34792841)
- Cnp, Mag, Mog (PMID 27427492)
- Cyp19a1, Gnrh1, Inhbb (PMID 30090567)
- Cat, Gpx4 (PMID 30931558)

Silver Compounds results in decreased expression of mRNA:
- Ar, Esr1, Esr2, Gper1 (PMID 30090567)
- Gsr, Sod1 (PMID 30931558)

Silver Compounds results in decreased expression of protein:
- Cnp, Mag, Mog (PMID 27427492)

Silver Compounds results in increased expression of protein:
- Agt, Cat (PMID 34792841)

Silver Compounds results in increased activity of protein:
- Cat, Gsr (PMID 30931558)

Silver Compounds results in increased secretion of protein:
- Fshb, Lhb (PMID 30090567)

Silver Compounds results in decreased expression of mRNA alternative form:
- Gpx4 (PMID 30931558)

Effects on cell and tissue processes:
- Silver Compounds results in decreased behavioral response to pain (PMID 27427492)
- Silver Compounds results in increased DNA modification, in Liver (PMID 34792841)
- [Silver Compounds results in increased DNA modification] which results in increased abundance of 8-Hydroxy-2'-Deoxyguanosine, in Liver (PMID 34792841)
- Silver Compounds results in increased glutathione metabolic process, in Plasma (PMID 30707977)
- Silver Compounds results in increased glutathione metabolic process, in Brain (PMID 30707977)
- [Silver Compounds results in increased glutathione metabolic process] which results in increased abundance of Glutathione, in Plasma (PMID 30707977)
- [Silver Compounds results in increased glutathione metabolic process] which results in increased abundance of Glutathione, in Brain (PMID 30707977)
- [Silver Compounds co-treated with 6-hydroxy-2,5,7,8-tetramethylchroman-2-carboxylic acid] results in increased lipid oxidation, in Plasma (PMID 30707977)
- [[Silver Compounds co-treated with 6-hydroxy-2,5,7,8-tetramethylchroman-2-carboxylic acid] results in increased lipid oxidation] which results in increased abundance of Malondialdehyde, in Plasma (PMID 30707977)
- Silver Compounds results in increased negative regulation of behavioral fear response (PMID 27427492)
- Silver Compounds results in increased negative regulation of cytochrome-c oxidase activity, in Spermatozoa (PMID 30090567)
- Silver Compounds results in increased positive regulation of cellular extravasation, in Liver, Mononuclear Phagocyte System (PMID 34792841)
- Silver Compounds results in increased positive regulation of estradiol secretion, in Serum (PMID 30090567)
- Silver Compounds results in increased positive regulation of glutathione peroxidase activity, in Testis (PMID 30931558)
- Silver Compounds results in increased positive regulation of multicellular organism growth (PMID 27427492)
- Silver Compounds results in increased positive regulation of superoxide dismutase activity, in Liver (PMID 34792841)
- Silver Compounds results in increased positive regulation of testosterone secretion, in Serum (PMID 30090567)
- 6-hydroxy-2,5,7,8-tetramethylchroman-2-carboxylic acid inhibits the reaction [Silver Compounds results in increased protein oxidation], in Liver (PMID 30707977)
- Silver Compounds results in decreased protein oxidation, in Brain (PMID 30707977)
- Silver Compounds results in increased protein oxidation, in Plasma (PMID 30707977)
- Silver Compounds results in increased protein oxidation, in Liver (PMID 30707977)
- Silver Compounds affects temperature homeostasis (PMID 27427492)
- 6-hydroxy-2,5,7,8-tetramethylchroman-2-carboxylic acid inhibits the reaction [Silver Compounds results in increased tryptophan catabolic process to kynurenine], in Plasma (PMID 30707977)
- Silver Compounds results in increased tryptophan catabolic process to kynurenine, in Plasma (PMID 30707977)
- Silver Compounds results in increased tryptophan catabolic process to kynurenine, in Brain (PMID 30707977)
